MNXR162823: Triacylglycerol acylhydrolase (16:1(9Z)/20:4(5Z,8Z,11Z,14Z)/16:0)

Reaction: hexadecanoate + 1,2-Diacyl-sn-glycerol(16:1(9Z)/20:4(5Z,8Z,11Z,14Z)) = Triacylglycerol (16:1(9Z)/20:4(5Z,8Z,11Z,14Z)/16:0) + H2O
Not balanced or not checked.
Compounds:
- hexadecanoate (MNXM108; chebi:7896), C16H31O2, charge -1, SMILES CCCCCCCCCCCCCCCC(=O)[O-]
- 1,2-Diacyl-sn-glycerol(16:1(9Z)/20:4(5Z,8Z,11Z,14Z)) (MNXM1091528; biggM:12dgr1619Z204n6)
- Triacylglycerol (16:1(9Z)/20:4(5Z,8Z,11Z,14Z)/16:0) (MNXM1094199; biggM:tag1619Z204n6160)
- H2O (WATER; mnx:WATER), H2O, charge 0, SMILES [H]O[H]

The same reaction in each source database:
- BiGG TAGAH_HDE_ARA_PALM_c (Triacylglycerol acylhydrolase (16:1(9Z)/20:4(5Z,8Z,11Z,14Z)/16:0)): H+ + Hexadecanoate (n-C16:0) + 1,2-Diacyl-sn-glycerol(16:1(9Z)/20:4(5Z,8Z,11Z,14Z)) = H2O H2O + Triacylglycerol (16:1(9Z)/20:4(5Z,8Z,11Z,14Z)/16:0)
